Mrpl40 (MGI:MGI:1332635)
GO-CAM causal activity model. Organism: Mus musculus.

Other statements:
- Mrpl40 (located in mitochondrion (part of brain)) [PMID 18775783]
- Mrpl40 (located in mitochondrion) [PMID 18614015]